Pathway figure: Role of PLZF as a tumor suppressor in prostate cancer
Paper: Role of PLZF as a tumor suppressor in prostate cancer. Yang Jin, et al. Oncotarget. 2017 Sep 19;8(41):71317-71324. PMC5642638, Figure 2
Possible Homo sapiens genes, matched automatically to the figure's text: EGF, AR, FOXO3, KRAS, KLK4, BRAF, PBX1

Caption: Androgen receptor (AR) activation induces PLZF expression, while PLZF acts as a negative feedback regulator of AR. In addition, PLZF represses mTORC1 signaling by upregulating REDD1 expression and RAS/RAF/MEK signaling through increasing related gene expression. PLZF can also prevent the formation of PBX1-HOX heterodimers. Activation of PI3K-AKT pathway inhibits FOXO3 which normally activates PLZF expression. Highly prostate enriched protein KLK4 whose expression is androgen dependent, is a key regulator of PLZF: it physically interacts with and inhibits PLZF inhibited pathways, resulting in tumor growth.
